Reaction: long-chain-(3R)-3-hydroxyacyl-[acyl-carrier protein]:NADP+ oxidoreductase
KEGG reaction R13259

## Equation
Long-chain (3R)-3-hydroxyacyl-[acyl-carrier protein] + NADP+ <=> Long-chain 3-oxoacyl-[acyl-carrier protein] + NADPH + H+

## Compounds
- NADPH (C00005, C21H30N7O17P3)
- NADP+ (C00006, C21H29N7O17P3)
- H+ (C00080, H)
- Long-chain 3-oxoacyl-[acyl-carrier protein] (C22858, C5H6O2SR2)
- Long-chain (3R)-3-hydroxyacyl-[acyl-carrier protein] (C22859, C5H8O2SR2)

## Enzymes
- (EC 1.1.1.-)

## Orthologs
- meromycolic acid 3-oxoacyl-[acyl-carrier protein] reductase (mabA, K11610)

## Comment
- general reaction

## References
- Cohen-Gonsaud M et al. Crystal structure of MabA from Mycobacterium tuberculosis, a reductase involved  in long-chain fatty acid biosynthesis. J Mol Biol 320:249-61 (2002) PMID:12079383
- Marrakchi H et al. MabA (FabG1), a Mycobacterium tuberculosis protein involved in the long-chain  fatty acid elongation system FAS-II. Microbiology (Reading) 148:951-960 (2002) PMID:11932442
- Veyron-Churlet R et al. Phosphorylation of the Mycobacterium tuberculosis beta-ketoacyl-acyl carrier  protein reductase MabA regulates mycolic acid biosynthesis. J Biol Chem 285:12714-25 (2010) PMID:20178986
- Silva RG et al. Mycobacterium tuberculosis beta-ketoacyl-acyl carrier protein (ACP) reductase:  kinetic and chemical mechanisms. Biochemistry 45:13064-73 (2006) PMID:17059223
